NLRP1: pathway-derived functional interactions
Reactome functional interaction network. Organism: Homo sapiens.

- NLRP1 acts on [activation] CASP1.
- NLRP1 is functionally linked, without direction, to [same complex, shared input] BCL2, BCL2L1.